Relations of Homo sapiens CENPU in PhosphoSitePlus, through Pathway Commons

CENPU has its phosphorylation controlled by PLK1 [PMID 17081991, 21454580, 34094674, 34551298].